MNXR193539: reaction in the MetaNetX namespace

Reaction: GDP + alpha-D-Man-(1->3)-beta-D-GlcNAc-(1->4)-alpha-D-GlcNAc-PP-undecaprenol + H(+) = GDP-alpha-D-mannose + beta-D-GlcNAc-(1->4)-alpha-D-GlcNAc-PP-undecaprenol
Mass and charge balanced.
EC numbers: 2.4.1

The same reaction in each source database:
- MetaCyc RXN-21930: GDP-alpha-D-mannose + beta-D-GlcNAc-(1->4)-alpha-D-GlcNAc-PP-undecaprenol => GDP + alpha-D-Man-(1->3)-beta-D-GlcNAc-(1->4)-alpha-D-GlcNAc-PP-undecaprenol + H+
